Drug: Mivebresib (USAN/INN)
KEGG drug D11479

[Properties]
Formula: C22H19F2N3O4S
Exact mass: 459.1064
Mol weight: 459.47

[Efficacy]
Antineoplastic

[Targets]
BRD4

[Classification]
Target-based classification of drugs > Protein kinases > Serine/threonine kinases > Other > BRD4

[Cross-references]
CAS: 1445993-26-9
PubChem: 384585455
PDB-CCD: 8NG[PDBj]
